Membrane Lipid Metabolism in Streptomyces albus J1074
Subsystem of Salb-GEM, a genome-scale metabolic model of Streptomyces albus J1074. It holds 40 reactions and 24 genes.
The model file names no subsystems; reactions are grouped by the subsystem or pathway that their identifiers have in BiGG, VMH, KEGG or MetaCyc, so a group may be only a fragment of its pathway.

- 3-Oxohexanoyl-CoA + CoA → Acetyl-CoA + Butanoyl-CoA in the cytoplasm. acetyl-CoA C-acyltransferase (butanoyl-CoA) (r) (EC 2.3.1.16), encoded by XNR_0217 or XNR_0301 or XNR_0766 or XNR_1438 or XNR_1987 or XNR_2158. Included by getModelFromHomology
- 2 Acetyl-CoA ⇌ Acetoacetyl-CoA + CoA in the cytoplasm. acetyl-CoA C-acetyltransferase (EC 2.3.1.9), encoded by XNR_0217 or XNR_0301 or XNR_1438 or XNR_1987 or XNR_2158 or XNR_3582. Included by getModelFromHomology
- Acetoacetyl-CoA + H+ + NADH ⇌ (S)-3-Hydroxybutanoyl-CoA + NAD+ in the cytoplasm. 3-hydroxyacyl-CoA dehydrogenase (acetoacetyl-CoA) (EC 1.1.1.35), encoded by XNR_0300 or XNR_0454 or XNR_1452 or XNR_5241. Included by getModelFromHomology
- (S)-3-Hydroxybutanoyl-CoA ⇌ Crotonoyl-CoA + H2O in the cytoplasm. 3-hydroxyacyl-CoA dehydratase (3-hydroxybutanoyl-CoA) (EC 4.2.1.17), encoded by XNR_0300 or XNR_2271. Included by getModelFromHomology
- Crotonoyl-CoA + FADH2 → Butanoyl-CoA + FAD in the cytoplasm. acyl-CoA dehydrogenase (butanoyl-CoA) (EC 1.3.8.7), encoded by XNR_0302 or XNR_4214 or XNR_5133. Included by getModelFromHomology
- 3-Oxooctadecanoyl-CoA + CoA ⇌ Acetyl-CoA + Palmitoyl-CoA (n-C16:0CoA) in the cytoplasm. acetyl-CoA acyltransferase (hexadecanoyl-CoA) (r) (EC 2.3.1.16), encoded by XNR_0217 or XNR_0301 or XNR_0766 or XNR_1438 or XNR_1987 or XNR_2158. Included by getModelFromHomology
- Acetyl-CoA + ATP + Bicarbonate → ADP + H+ + Malonyl-CoA + Phosphate in the cytoplasm. acetyl-CoA carboxylase (EC 6.4.1.2), encoded by (XNR_2648 and XNR_2273) or XNR_4211 or (XNR_2648 and XNR_2273) or XNR_4019 or XNR_4211 or (XNR_2648 and XNR_2273) or XNR_4019 or XNR_4211. Included by getModelFromHomology
- acyl carrier protein + Malonyl-CoA ⇌ CoA + Malonyl-[acyl-carrier protein] in the cytoplasm. Malonyl-CoA-ACP transacylase (EC 2.3.1.39), encoded by XNR_4512 and XNR_4510. Included from gap-filling with RAVEN
- Acetyl-ACP + H+ + Malonyl-[acyl-carrier protein] → acyl carrier protein + Acetoacetyl-ACP + CO2 in the cytoplasm. beta-ketoacyl-ACP synthase (EC 2.3.1.179), encoded by XNR_4509. Included by getModelFromHomology
- acyl carrier protein + Acetyl-CoA ⇌ Acetyl-ACP + CoA in the cytoplasm. Acetyl-CoA ACP transacylase (EC 2.3.1.180), encoded by XNR_0396 or XNR_4511. Included by getModelFromHomology
- H+ + Malonyl-[acyl-carrier protein] → Acetyl-ACP + CO2 in the cytoplasm. Malonyl-ACP decarboxylase (EC 4.1.1.87), encoded by XNR_4509. Included by getModelFromHomology
- 3-Oxooctanoyl-CoA + CoA → Acetyl-CoA + Hexanoyl-CoA (n-C6:0CoA) in the cytoplasm. acetyl-CoA C-acyltransferase (hexanoyl-CoA) (r) (EC 2.3.1.16), encoded by XNR_0217 or XNR_0301 or XNR_0766 or XNR_1438 or XNR_1987 or XNR_2158. Included by getModelFromHomology
- 3-Oxodecanoyl-CoA + CoA → Acetyl-CoA + Octanoyl-CoA (n-C8:0CoA) in the cytoplasm. acetyl-CoA C-acyltransferase (octanoyl-CoA) (r) (EC 2.3.1.16), encoded by XNR_0217 or XNR_0301 or XNR_0766 or XNR_1438 or XNR_1987 or XNR_2158. Included by getModelFromHomology
- 3-Oxododecanoyl-CoA + CoA → Acetyl-CoA + Decanoyl-CoA (n-C10:0CoA) in the cytoplasm. acetyl-CoA C-acyltransferase (decanoyl-CoA) (r) (EC 2.3.1.16), encoded by XNR_0217 or XNR_0301 or XNR_0766 or XNR_1438 or XNR_1987 or XNR_2158. Included by getModelFromHomology
- 3-Oxotetradecanoyl-CoA + CoA → Acetyl-CoA + Dodecanoyl-CoA (n-C12:0CoA) in the cytoplasm. acetyl-CoA C-acyltransferase (dodecanoyl-CoA) (r) (EC 2.3.1.16), encoded by XNR_0217 or XNR_0301 or XNR_0766 or XNR_1438 or XNR_1987 or XNR_2158. Included by getModelFromHomology
- 3-Oxohexadecanoyl-CoA + CoA → Acetyl-CoA + Tetradecanoyl-CoA (n-C14:0CoA) in the cytoplasm. acetyl-CoA C-acyltransferase (tetradecanoyl-CoA) (r) (EC 2.3.1.16), encoded by XNR_0217 or XNR_0301 or XNR_0766 or XNR_1438 or XNR_1987 or XNR_2158. Included by getModelFromHomology
- FAD + Stearoyl-CoA (n-C18:0CoA) ⇌ FADH2 + trans-Octadec-2-enoyl-CoA in the cytoplasm. acyl-CoA dehydrogenase (octadecanoyl-CoA) (EC 1.3.99.3), encoded by XNR_0302 or XNR_4214 or XNR_5133. Included by getModelFromHomology
- Octadecenoyl-CoA (n-C18:1CoA) ⇌ trans-Octadec-2-enoyl-CoA in the cytoplasm. 3-cis-2-trans-enoyl-CoA isomerase (EC 5.3.3.8), encoded by XNR_0300. Included by getModelFromHomology
- (S)-3-Hydroxyoctadecanoyl-CoA ⇌ H2O + trans-Octadec-2-enoyl-CoA in the cytoplasm. 3-hydroxyacyl-CoA dehydratase (3-hydroxyoctadecanoyl-CoA) (EC 1.2.1.41), encoded by XNR_0300 or XNR_2271. Included by getModelFromHomology
- Tetradecenoyl-CoA (n-C14:1CoA) ⇌ trans-Tetradec-2-enoyl-CoA in the cytoplasm. 3-cis-2-trans-enoyl-CoA isomerase (EC 5.3.3.8), encoded by XNR_0300. Included by getModelFromHomology
- FADH2 + trans-Tetradec-2-enoyl-CoA → FAD + Tetradecanoyl-CoA (n-C14:0CoA) in the cytoplasm. acyl-CoA dehydrogenase (tetradecanoyl-CoA) (EC 1.3.8.7), encoded by XNR_0302 or XNR_4214 or XNR_5133. Included by getModelFromHomology
- (S)-3-Hydroxytetradecanoyl-CoA ⇌ H2O + trans-Tetradec-2-enoyl-CoA in the cytoplasm. 3-hydroxyacyl-CoA dehydratase (3-hydroxytetradecanoyl-CoA) (EC 4.2.1.17), encoded by XNR_0300 or XNR_2271. Included by getModelFromHomology
- Hexadecenoyl-CoA (n-C16:1CoA) ⇌ trans-Hexadec-2-enoyl-CoA in the cytoplasm. 3-cis-2-trans-enoyl-CoA isomerase (EC 5.3.3.8), encoded by XNR_0300. Included by getModelFromHomology
- FADH2 + trans-Hexadec-2-enoyl-CoA → FAD + Palmitoyl-CoA (n-C16:0CoA) in the cytoplasm. acyl-CoA dehydrogenase (hexadecanoyl-CoA) (EC 1.3.8.7), encoded by XNR_0302 or XNR_4214 or XNR_5133. Included by getModelFromHomology
- (S)-3-Hydroxyhexadecanoyl-CoA ⇌ H2O + trans-Hexadec-2-enoyl-CoA in the cytoplasm. 3-hydroxyacyl-CoA dehydratase (3-hydroxyhexadecanoyl-CoA) (EC 4.2.1.17), encoded by XNR_0300 or XNR_2271. Included by getModelFromHomology
- 3-Oxohexanoyl-CoA + H+ + NADH ⇌ (S)-3-Hydroxyhexanoyl-CoA + NAD+ in the cytoplasm. 3-hydroxyacyl-CoA dehydrogenase (3-oxohexanoyl-CoA) (EC 1.1.1.35), encoded by XNR_0300 or XNR_0454 or XNR_1452 or XNR_5241. Included by getModelFromHomology
- (S)-3-Hydroxyhexanoyl-CoA ⇌ H2O + trans-Hex-2-enoyl-CoA in the cytoplasm. 3-hydroxyacyl-CoA dehydratase (3-hydroxyhexanoyl-CoA) (EC 4.2.1.17), encoded by XNR_0300 or XNR_2271. Included by getModelFromHomology
- FADH2 + trans-Hex-2-enoyl-CoA → FAD + Hexanoyl-CoA (n-C6:0CoA) in the cytoplasm. acyl-CoA dehydrogenase (hexanoyl-CoA) (EC 1.3.8.7), encoded by XNR_0302 or XNR_4214 or XNR_5133. Included by getModelFromHomology
- 3-Oxooctanoyl-CoA + H+ + NADH ⇌ (S)-3-Hydroxyoctanoyl-CoA + NAD+ in the cytoplasm. 3-hydroxyacyl-CoA dehydrogenase (3-oxooctanoyl-CoA) (EC 1.1.1.35), encoded by XNR_0300 or XNR_0454 or XNR_1452 or XNR_5241. Included by getModelFromHomology
- (S)-3-Hydroxyoctanoyl-CoA ⇌ H2O + trans-Oct-2-enoyl-CoA in the cytoplasm. 3-hydroxyacyl-CoA dehydratase (3-hydroxyoctanoyl-CoA) (EC 4.2.1.17), encoded by XNR_0300 or XNR_2271. Included by getModelFromHomology
- FADH2 + trans-Oct-2-enoyl-CoA → FAD + Octanoyl-CoA (n-C8:0CoA) in the cytoplasm. acyl-CoA dehydrogenase (octanoyl-CoA) (EC 1.3.8.7), encoded by XNR_0302 or XNR_4214 or XNR_5133. Included by getModelFromHomology
- 3-Oxodecanoyl-CoA + H+ + NADH ⇌ (S)-3-Hydroxydecanoyl-CoA + NAD+ in the cytoplasm. 3-hydroxyacyl-CoA dehydrogenase (3-oxodecanoyl-CoA) (EC 1.1.1.35), encoded by XNR_0300 or XNR_0454 or XNR_1452 or XNR_5241. Included by getModelFromHomology
- (S)-3-Hydroxydecanoyl-CoA ⇌ trans-Dec-2-enoyl-CoA + H2O in the cytoplasm. 3-hydroxyacyl-CoA dehydratase (3-hydroxydecanoyl-CoA) (EC 4.2.1.17), encoded by XNR_0300 or XNR_2271. Included by getModelFromHomology
- trans-Dec-2-enoyl-CoA + FADH2 → Decanoyl-CoA (n-C10:0CoA) + FAD in the cytoplasm. acyl-CoA dehydrogenase (decanoyl-CoA) (EC 1.3.8.7), encoded by XNR_0302 or XNR_4214 or XNR_5133. Included by getModelFromHomology
- 3-Oxododecanoyl-CoA + H+ + NADH ⇌ (S)-3-Hydroxydodecanoyl-CoA + NAD+ in the cytoplasm. 3-hydroxyacyl-CoA dehydrogenase (3-oxododecanoyl-CoA) (EC 1.1.1.35), encoded by XNR_0300 or XNR_0454 or XNR_1452 or XNR_5241. Included by getModelFromHomology
- (S)-3-Hydroxydodecanoyl-CoA ⇌ trans-Dodec-2-enoyl-CoA + H2O in the cytoplasm. 3-hydroxyacyl-CoA dehydratase (3-hydroxydodecanoyl-CoA) (EC 4.2.1.17), encoded by XNR_0300 or XNR_2271. Included by getModelFromHomology
- trans-Dodec-2-enoyl-CoA + FADH2 → Dodecanoyl-CoA (n-C12:0CoA) + FAD in the cytoplasm. acyl-CoA dehydrogenase (dodecanoyl-CoA) (EC 1.3.8.7), encoded by XNR_0302 or XNR_4214 or XNR_5133. Included by getModelFromHomology
- 3-Oxotetradecanoyl-CoA + H+ + NADH ⇌ (S)-3-Hydroxytetradecanoyl-CoA + NAD+ in the cytoplasm. 3-hydroxyacyl-CoA dehydrogenase (3-oxotetradecanoyl-CoA) (EC 1.1.1.35), encoded by XNR_0300 or XNR_0454 or XNR_1452 or XNR_5241. Included by getModelFromHomology
- 3-Oxohexadecanoyl-CoA + H+ + NADH ⇌ (S)-3-Hydroxyhexadecanoyl-CoA + NAD+ in the cytoplasm. 3-hydroxyacyl-CoA dehydrogenase (3-oxohexadecanoyl-CoA) (EC 1.1.1.35), encoded by XNR_0300 or XNR_0454 or XNR_1452 or XNR_5241. Included by getModelFromHomology
- 3-Oxooctadecanoyl-CoA + H+ + NADH ⇌ (S)-3-Hydroxyoctadecanoyl-CoA + NAD+ in the cytoplasm. 3-hydroxyacyl-CoA dehydrogenase (3-oxooctadecanoyl-CoA) (EC 1.1.1.35), encoded by XNR_0300 or XNR_0454 or XNR_1452 or XNR_5241. Included by getModelFromHomology

Genes: XNR_0217, XNR_0301, XNR_1438, XNR_1987, XNR_2158, XNR_3582, XNR_0766, XNR_2648, XNR_2273, XNR_4211, XNR_4019, XNR_0302, XNR_4214, XNR_5133, XNR_0396, XNR_4511, XNR_0300, XNR_2271, XNR_0454, XNR_1452, XNR_5241, XNR_4509, XNR_4512, XNR_4510